RPL20B (SGD:S000005839)
Organism: Saccharomyces cerevisiae S288C
Type: Gene Ontology causal activity model

Annotated activities:
- RPL20B acts in cytoplasmic translation [PMID 23874617]
- RPL20B has structural constituent of ribosome [PMID 23874617]
Other statements:
- RPL20B (part of cytosolic large ribosomal subunit) [PMID 23874617]